1-methylpyrene
Rattus norvegicus, Comparative Toxicogenomics Database, MeSH C053035

Effects on cell and tissue processes:
- 1-methylpyrene results in decreased gap junction channel activity, in Liver, Epithelial Cells, Cell Line (PMID 26023933)
- Resveratrol inhibits the reaction [1-methylpyrene results in decreased gap junction channel activity], in Liver, Epithelial Cells, Cell Line (PMID 26023933)
- tricyclodecane-9-yl-xanthogenate inhibits the reaction [1-methylpyrene results in decreased gap junction channel activity], in Liver, Epithelial Cells, Cell Line (PMID 26023933)
